# flavohemoprotein (fhp, PA2664)

Organism: Pseudomonas aeruginosa PAO1
Location: Cytoplasmic
General function: generation of precursor metabolites and energy, response to nitrosative stress, oxygen transport, oxidation-reduction process
Specific function: nitric oxide dioxygenase activity, oxygen binding, iron ion binding, oxidoreductase activity, FAD binding, heme binding

## Gene Ontology
Function: nitric oxide dioxygenase activity; oxygen binding; iron ion binding; oxidoreductase activity; FAD binding; heme binding
Process: generation of precursor metabolites and energy; response to nitrosative stress; oxygen transport; oxidation-reduction process